N,O-dimethylhydroxylamine (cpd35751) in ModelSEED biochemistry

formula C2H7NO, charge 0, mass 61.083; SMILES CNOC; InChIKey KRKPYFLIYNGWTE-UHFFFAOYSA-N

MetaCyc CPD-16759

Formed in:
- H2O + Linuron => CO2 + 3,4-Dichloroaniline + N,O-dimethylhydroxylamine (rxn42147)
- H2O + Chlorbromuron => CO2 + N,O-dimethylhydroxylamine + 4-bromo-3-chloroaniline (rxn58571)
- H2O + an N-methoxy-N-methyl-N'-phenylurea compound <=> CO2 + N,O-dimethylhydroxylamine + 3,4-disubstituted-aniline (rxn58954)
- H2O + Metobromuron => CO2 + N,O-dimethylhydroxylamine + 4-bromoaniline (rxn59762)
- H2O + Monolinuron => CO2 + 4-Chloroaniline + N,O-dimethylhydroxylamine (rxn60526)